MNXR142921: Ala Gln exchange

Reaction: Ala Gln (MNXM1369383) [side 1] = Ala Gln (MNXM1369383) [side 2]
Mass and charge balanced. Transport between compartments.
Compounds:
- Ala Gln (MNXM1369383; biggM:ala_L_gln__L)

The same reaction in each source database:
- BiGG EX_ala_L_gln__L_e (Ala Gln exchange): Ala Gln C8H15N3O4 [model boundary] = Ala Gln C8H15N3O4 [extracellular]
